phospholipase C
KEGG ortholog K01114
Symbol: plc
EC: 3.1.4.3

Reactions catalysed:
  Phosphatidylcholine + H2O <=> 1,2-Diacyl-sn-glycerol + Choline phosphate (R01312)
  Phosphatidylglycerol + H2O <=> 1,2-Diacyl-sn-glycerol + sn-Glycerol 3-phosphate (R02027)
  Phosphatidylethanolamine + H2O <=> 1,2-Diacyl-sn-glycerol + Ethanolamine phosphate (R02052)
  1-Phosphatidyl-D-myo-inositol + H2O <=> Inositol 1-phosphate + 1,2-Diacyl-sn-glycerol (R03332)
  O-1-Alk-1-enyl-2-acyl-sn-glycero-3-phosphoethanolamine + H2O <=> 1-Alkenyl-2-acylglycerol + Ethanolamine phosphate (R07381)

Pathways:
  Inositol phosphate metabolism (map00562)
  Glycerophospholipid metabolism (map00564)
  Ether lipid metabolism (map00565)
  Metabolic pathways (map01100)
  Biosynthesis of secondary metabolites (map01110)
  Quorum sensing (map02024)
  Thyroid hormone signaling pathway (map04919)

Functional classification:
  KEGG Orthology (KO) > Brite Hierarchies > Protein families: signaling and cellular processes > Bacterial toxins
  Enzymes > 3. Hydrolases > 3.1  Acting on ester bonds > 3.1.4  Phosphoric-diester hydrolases > 3.1.4.3  phospholipase C
  Bacterial toxins > Type II toxins: Membrane damaging toxins > Toxins that enzymatically damage the membrane

Genes in model organisms:
  Arabidopsis thaliana (thale cress): NPC1, NPC2, NPC4, NPC5, NPC6
  Oryza sativa japonica (Japanese rice): 4325407, 4326465, 4334641, 4334815, 4350831
  Mycobacterium tuberculosis H37Rv: plcC, plcB, plcA
  Pseudomonas aeruginosa PAO1: plcH, plcN

Cross-references:
  COG: COG3511
  GO: 0004629

References:
  Ostroff RM et al. Molecular comparison of a nonhemolytic and a hemolytic phospholipase C from Pseudomonas aeruginosa. J Bacteriol 172:5915-23 (1990) PMID:2120196
  Pritchard AE and Vasil ML. Nucleotide sequence and expression of a phosphate-regulated gene encoding a secreted hemolysin of Pseudomonas aeruginosa. J Bacteriol 167:291-8 (1986) PMID:3087958
